Possible Homo sapiens genes, matched automatically to the figure's text: CSF1R, TAM, TH, CD40, CD40LG

Caption: CSF1R c.1085 genotype regulated tumor immunity and affected clinical outcome. Macrophages with different CSF1R c.1085 genotypes responded to the stimulation of CSF-1 differentially. CSF-1 induced a prominent activation of CSF-1R, leading to an M2-like dominant polarization in macrophages with CSF1R c.1085 genotype A_A. CRC patients with CSF1R c.1085 genotype A_A had worse clinical outcome, including shorter disease-free survival and overall survival. In addition to the more M2-like macrophages, lower IL-2 expression generated by the interaction of CD40 ligand and CD40 between helper T cells and macrophages with CSF1R c.1085 genotype A_A also provide a mechanism explaining why CRC patients without this germline variant had a worse clinical outcome. TAM, tumor-associated macrophage; Th, T helper cell; NK, nature killer cell; CTL, cytotoxic T lymphocyte.
Paper: CD40 Pathway and IL-2 Expression Mediate the Differential Outcome of Colorectal Cancer Patients with Different CSF1R c.1085 Genotypes. Yu-Min Yeh, et al. Int J Mol Sci. 2021 Nov;22(22):12565. PMC8622906, F5
Pathway figure: CD40 Pathway and IL-2 Expression Mediate the Differential Outcome of Colorectal Cancer Patients with Different CSF1R c.1085 Genotypes
